Possible Homo sapiens genes, matched automatically to the figure's text: ADO, ECD, TH, MYC, MVK

Caption: Illustration of eATP signal transduction. eATP is recognized by PM‐localized receptors (e.g. P2K1 or P2K2) through their ecto‐domain (ECD), which initiate eATP signal transduction. Key markers of the eATP response include ROS production, calcium influx, PM potential depolarization, MPK3/6 phosphorylation and the induction of eATP‐responsive genes. Additionally, several P2K1‐interacting proteins are critical downstream components of the eATP‐mediated purinergic signalling pathway (e.g. MPKKK, CPK28, MVK and PAT5/9)
Paper: Extracellular ATP: an emerging multifaceted regulator of plant fitness. De Peng Yuan, et al. Plant Biotechnol J. 2025 May;23(5). PMC12018836, F4
Pathway figure: Illustration of eATP signal transduction
